Organism: Homo sapiens

Receptors in cell-cell communication lists:
EFNB1 (Ephrin-B1): listed by Baccin 2019 (via LIANA), ConnectomeDB2025, HPMR (via LIANA), OmniPath ligrecextra; most lists have ligand and receptor the other way round; inferred from the human pair; PMID 22568954, 9330863
EFNB2 (Ephrin-B2): listed by Baccin 2019 (via LIANA), ConnectomeDB2025, OmniPath ligrecextra; most lists have ligand and receptor the other way round; PMID 22568954, 38426726
EFNB3 (Ephrin-B3): listed by Baccin 2019 (via LIANA), ConnectomeDB2025, OmniPath ligrecextra; most lists have ligand and receptor the other way round; PMID 22568954, 38426726, 9484836
EFNA4 (Ephrin-A4): listed by ConnectomeDB2025; inferred from the human pair; PMID 22568954

Ligand: EPHB3
Protein name: Ephrin type-B receptor 3